MNXR193379: reaction in the MetaNetX namespace

Reaction: (7S,11S,16S)-7-hydroxy-ent-kauran-11,16-epoxy-19-oate (MNXM1132433) + CO2 (MNXM13) + succinate (MNXM25) = (11S,16S)-ent-kauran-11,16-epoxy-19-oate (MNXM1132439) + 2-oxoglutarate (MNXM1368744) + O2 (MNXM735438)
Mass and charge balanced.
Compounds:
- (7S,11S,16S)-7-hydroxy-ent-kauran-11,16-epoxy-19-oate (MNXM1132433; metacycM:CPD-23575), C20H29O4, charge -1, SMILES CC12C[C@]34C[C@H]1C(C[C@H]3[C@]1(C)CCC[C@@](C)(C(=O)[O-])[C@H]1C[C@@H]4O)O2
- CO2 (MNXM13; chebi:16526), CO2, charge 0, SMILES O=C=O
- succinate (MNXM25; chebi:30031), C4H4O4, charge -2, SMILES O=C([O-])CCC(=O)[O-]
- (11S,16S)-ent-kauran-11,16-epoxy-19-oate (MNXM1132439; metacycM:CPD-23582), C20H29O3, charge -1, SMILES CC12C[C@@]34CC[C@H]5[C@@](C)(CCC[C@@]5(C)C(=O)[O-])[C@@H]3CC(O1)[C@@H]2C4
- 2-oxoglutarate (MNXM1368744; chebi:16810), C5H4O5, charge -2, SMILES O=C([O-])CCC(=O)C(=O)[O-]
- O2 (MNXM735438; chebi:15379), O2, charge 0, SMILES O=O
EC numbers: 1.14.11

The same reaction in each source database:
- MetaCyc RXN-21743: (11S,16S)-ent-kauran-11,16-epoxy-19-oate + 2-oxoglutarate + dioxygen => (7S,11S,16S)-7-hydroxy-ent-kauran-11,16-epoxy-19-oate + succinate + CO2
